UMP biosynthesis via salvage pathway in Acetivibrio thermocellus (strain ATCC 27405 / DSM 1237 / JCM 9322 / NBRC 103400 / NCIMB 10682 / NRRL B-4536 / VPI 7372) (Clostridium thermocellum)

Class: Pyrimidine metabolism

Sub-pathway: UMP from uracil
Step 1 of 1: Uracil phosphoribosyltransferase, gene upp (Cthe_2598), UniProt A3DIL9, EC 2.4.2.9
  UMP + diphosphate = 5-phospho-alpha-D-ribose 1-diphosphate + uracil [RHEA:13017]
  Cofactors: Mg(2+)
  Regulation: Allosterically activated by GTP.
  Function: Catalyzes the conversion of uracil and 5-phospho-alpha-D-ribose 1-diphosphate (PRPP) to UMP and diphosphate.
  Evidence for the pathway: by sequence model
